# tyrosine lyase (Dehydroglycine synthase, thiH, UniProt P30140)

Organism: Escherichia coli K-12
EC: 4.1.99.19

## Function
Involved in catalytic activity. Catalyzes the radical-mediated cleavage of tyrosine to dehydroglycine and p-cresol.

## Reactions catalysed
L-Tyrosine + NADPH + S-Adenosylmethionine => Hydrogen Ion + NADP + L-Methionine + 5'-Deoxyadenosine + p-Cresol + 2-iminoacetate
L-Tyrosine + S-Adenosylmethionine + NADPH => Dehydroglycine + 4-Methylcatechol + 5'-Deoxyadenosine + L-Methionine + NADP + Hydrogen Ion